Reaction catalysed:
- [(1->3)-alpha-D-glucosyl](n) + sucrose = [(1->3)-alpha-D-glucosyl](n+1) + D-fructose
Rhea reactions: [(1->3)-alpha-D-glucosyl](n) + sucrose = [(1->3)-alpha-D-glucosyl](n+1) + D-fructose (RHEA:59092)

This is EC 2.4.1.372, mutansucrase.
Class: Transferases (EC 2.-.-.-) > Glycosyltransferases (EC 2.4.-.-) > Hexosyltransferases (EC 2.4.1.-)
Comments:
- The glucansucrases transfer a D-glucosyl residue from sucrose to a glucan chain.
- They are classified based on the linkage by which they attach the transferred residue.
- In some cases, in which the enzyme forms more than one linkage type, classification relies on the relative proportion of the linkages that are generated.
- This enzyme extends the glucan chain by an alpha(1->3) linkage.
